Candidate Mus musculus genes, from OCR of the figure and alias matching: Cd19, Ve, Fas, Fasl

Caption: Schematic illustration of the mechanism by which a CAR T-cell e.g., anti-CD19, recognises and eliminates CD19 (+ve) B-cells. Binding of anti-CD19 CAR T-cell to CD19 on the targeted B-cell, triggers CAR T-cell activation. Activation results to the release of perforins and granzyme B. Perforins form pores on the B-cell-membrane, facilitating Granzyme B entry into the cell, which in-turn activates intrinsic apoptotic pathways. Engagement of the FASL on the CAR T-cell with FASR on the B-cell activates apoptotic pathways via the receptor-mediated extrinsic pathway [20]. “Created in BioRender. Demetriou, F. (2025) https://BioRender.com/jw8pks9” (accessed on 14 December 2025)
Paper: CAR T-Cell Immunotherapy in Neuroautoimmune Diseases: Focus on the Central Nervous System. Fotis Demetriou, et al. Biomedicines. 2026 Feb;14(2). PMC12937632, F3
Pathway figure: The mechanism by which a CAR T-cell e
